Sfpi1: innate immunity interactions
Curated in InnateDB. Organism: Mus musculus.

- Sfpi1 physically associates with Cd80 promoter (physical association; Cd80 DNA). chromatin immunoprecipitation assay, dendritic cell, bone marrow, PMID 21119111
- Sfpi1 physically associates with Cd86 promoter (physical association; Cd86 DNA). chromatin immunoprecipitation assay, dendritic cell, bone marrow, PMID 21119111
- Sfpi1 physically associates with Ciita promoter (physical association; Ciita DNA). chromatin immunoprecipitation assay, mast cell, bone marrow, PMID 21321116
- Sfpi1 physically associates with Fcer1a promoter (physical association; Fcer1a DNA). chromatin immunoprecipitation assay, mast cell, bone marrow, PMID 18629488
- Sfpi1 physically associates with Fgf10 promoter (physical association; Fgf10 DNA). chromatin immunoprecipitation assay, mesenchymal cell, lung, PMID 20861353
- Sfpi1 physically associates with Itgax promoter (physical association; Itgax DNA). chromatin immunoprecipitation assay, bone marrow, PMID 23284905
- Sfpi1 physically associates with Ptgs2 promoter (physical association; Ptgs2 DNA). chromatin immunoprecipitation assay, macrophage, ascites, PMID 14966110
- Sfpi1 transcriptionally up-regulate Fcer1a (physical association; Fcer1a DNA). chromatin immunoprecipitation assay, mononuclear cell, bone marrow, PMID 18629488